Reaction: Reduced glutathione + Benzyl isothiocyanate <-> S-(N-Benzylthiocarbamoyl)glutathione (SABIO-RK)

Homo sapiens: glutathione transferase (EC 2.5.1.18), HPGDS (O60760). Source: Mammalian class Sigma glutathione S-transferases: catalytic properties and tissue-specific expression of human and rat GSH-dependent prostaglandin D2 synthases (PMID 11672424).
  - Benzyl isothiocyanate + Reduced glutathione => S-(N-Benzylthiocarbamoyl)glutathione; tissue placenta
Homo sapiens: glutathione transferase (EC 2.5.1.18), GSTP1 (P09211). Source: Naturally occurring Phe151Leu substitution near a conserved folding module lowers stability of glutathione transferase P1-1 (PMID 12818186).
  - Benzyl isothiocyanate + Reduced glutathione => S-(N-Benzylthiocarbamoyl)glutathione; tissue blood
  - Reduced glutathione + Benzyl isothiocyanate => S-(N-Benzylthiocarbamoyl)glutathione; tissue blood
Rattus norvegicus: glutathione transferase (EC 2.5.1.18), Hpgds (O35543). Source: Mammalian class Sigma glutathione S-transferases: catalytic properties and tissue-specific expression of human and rat GSH-dependent prostaglandin D2 synthases (PMID 11672424).
  - Benzyl isothiocyanate + Reduced glutathione => S-(N-Benzylthiocarbamoyl)glutathione; tissue spleen; specific enz. activity 0.0001883 ± 3e-05 mol s^-1 g^-1